# (S)-Norlaudanine + S-Adenosyl-L-methionine <=> (S)-Tetrahydropapaverine + S-Adenosyl-L-homocysteine
KEGG reaction R11740

Equation
(S)-Norlaudanine + S-Adenosyl-L-methionine <=> (S)-Tetrahydropapaverine + S-Adenosyl-L-homocysteine

Compounds
  S-Adenosyl-L-methionine (C00019, C15H22N6O5S)
  S-Adenosyl-L-homocysteine (C00021, C14H20N6O5S)
  (S)-Norlaudanine (C21630, C19H23NO4)
  (S)-Tetrahydropapaverine (C21631, C20H25NO4)

Substrate-product pairs
  (S)-Norlaudanine / (S)-Tetrahydropapaverine (RC00392)

Pathways
  Isoquinoline alkaloid biosynthesis (map00950)
  Biosynthesis of secondary metabolites (map01110)

Comment
  enzyme not yet characterized
